KMO (Homo sapiens): relations recorded in Recon X
Pathway Commons derived these pairs by rule from the database's reactions. Any PMIDs belong to those reactions, and may not test the pair.

KMO catalyses a step that follows the step catalysed by KYAT1 [PMID 9237672, 10756023].
KMO catalyses a step that precedes the step catalysed by KYAT1 [PMID 8908429, 9237672, 10559215, 13357462]; KYNU [PMID 9180257, 9237672, 10672018].
KMO controls consumption of L-kynurenine [PMID 9237672, 10672018].
KMO controls production of 3-hydroxy-L-kynurenine [PMID 9237672, 10672018].